Palmitoyllipoteichoic acid (n=24), linked, unsubstituted (cpd15746) in ModelSEED biochemistry

formula C119H232O135P24, charge -24, mass 4564.0

Formed in:
- 24 CDPglycerol + Diglucosyl-1,2 dipalmitoylglycerol <=> 24 CMP + 24 H+ + Palmitoyllipoteichoic acid (n=24), linked, unsubstituted (rxn10289, EC 2.7.8.12)
Consumed in:
- 0.004866 Palmitoyllipoteichoic acid (n=24), linked, unsubstituted + 0.001122 Myristoyllipoteichoic acid (n=24), linked, unsubstituted + 0.001761 Stearoyllipoteichoic acid (n=24), linked, unsubstituted + 0.003687 Isoheptadecanoyllipoteichoic acid (n=24), linked, unsubstituted + 0.008667 Anteisoheptadecanoyllipoteichoic acid (n=24), linked, unsubstituted + 0.0005365 Isotetradecanoyllipoteichoic acid (n=24), linked, unsubstituted + 0.009356 Isopentadecanoyllipoteichoic acid (n=24), linked, unsubstituted + 0.01585 Anteisopentadecanoyllipoteichoic acid (n=24), linked, unsubstituted + 0.002264 Isohexadecanoyllipoteichoic acid (n=24), linked, unsubstituted + 0.002269 Palmitoyllipoteichoic acid (n=24), linked, glucose substituted + 0.0005201 Myristoyllipoteichoic acid (n=24), linked, glucose substituted + 0.0008257 Stearoyllipoteichoic acid (n=24), linked, glucose substituted + 0.001724 Isoheptadecanoyllipoteichoic acid (n=24), linked, glucose substituted + 0.004053 Anteisoheptadecanoyllipoteichoic acid (n=24), linked, glucose substituted + 0.0002488 Isotetradecanoyllipoteichoic acid (n=24), linked, glucose substituted + 0.00435 Isopentadecanoyllipoteichoic acid (n=24), linked, glucose substituted + 0.00737 Anteisopentadecanoyllipoteichoic acid (n=24), linked, glucose substituted + 0.001056 Isohexadecanoyllipoteichoic acid (n=24), linked, glucose substituted + 0.002032 Palmitoyllipoteichoic acid (n=24), linked, N-acetyl-D-glucosamine + 0.0004655 Myristoyllipoteichoic acid (n=24), linked, N-acetyl-D-glucosamine + 0.0007401 Stearoyllipoteichoic acid (n=24), linked, N-acetyl-D-glucosamine + 0.001545 Isoheptadecanoyllipoteichoic acid (n=24), linked, N-acetyl-D-glucosamine + 0.003631 Anteisoheptadecanoyllipoteichoic acid (n=24), linked, N-acetyl-D-glucosamine + 0.0002227 Isotetradecanoyllipoteichoic acid (n=24), linked, N-acetyl-D-glucosamine + 0.003895 Isopentadecanoyllipoteichoic acid (n=24), linked, N-acetyl-D-glucosamine + 0.006599 Anteisopentadecanoyllipoteichoic acid (n=24), linked, N-acetyl-D-glucosamine + 0.0009457 Isohexadecanoyllipoteichoic acid (n=24), linked, N-acetyl-D-glucosamine + 0.006441 Palmitoyllipoteichoic acid (n=24), linked, D-alanine substituted + 0.00148 Myristoyllipoteichoic acid (n=24), linked, D-alanine substituted + 0.002339 Stearoyllipoteichoic acid (n=24), linked, D-alanine substituted + 0.004889 Isoheptadecanoyllipoteichoic acid (n=24), linked, D-alanine substituted + 0.01149 Anteisoheptadecanoyllipoteichoic acid (n=24), linked, D-alanine substituted + 0.0007078 Isotetradecanoyllipoteichoic acid (n=24), linked, D-alanine substituted + 0.01236 Isopentadecanoyllipoteichoic acid (n=24), linked, D-alanine substituted + 0.02094 Anteisopentadecanoyllipoteichoic acid (n=24), linked, D-alanine substituted + 0.002997 Isohexadecanoyllipoteichoic acid (n=24), linked, D-alanine substituted <=> Lipoteichoic acid content (rxn10200)
- 24 UDP-glucose + Palmitoyllipoteichoic acid (n=24), linked, unsubstituted <=> 24 UDP + 24 H+ + Palmitoyllipoteichoic acid (n=24), linked, glucose substituted (rxn10298, EC 2.4.1.52)
- 24 UDP-N-acetylglucosamine + Palmitoyllipoteichoic acid (n=24), linked, unsubstituted <=> 24 UDP + 24 H+ + Palmitoyllipoteichoic acid (n=24), linked, N-acetyl-D-glucosamine (rxn10307, EC 2.7.8.-)
- 24 ATP + 24 D-Alanine + Palmitoyllipoteichoic acid (n=24), linked, unsubstituted <=> 24 PPi + 24 AMP + 24 H+ + Palmitoyllipoteichoic acid (n=24), linked, D-alanine substituted (rxn10316)
- 7.3e-05 Palmitoyllipoteichoic acid (n=24), linked, unsubstituted + 7.39e-05 Myristoyllipoteichoic acid (n=24), linked, unsubstituted + 7.22e-05 Stearoyllipoteichoic acid (n=24), linked, unsubstituted <=> Unbranched, unsubstituted lipoteichoic acid (rxn12471)